Reaction catalysed:
- Cleavage of 3-Asn-|-Gln-4, 10-His-|-Leu-11 and 14-Ala-|-Leu-15 in the insulin B chain, and the bond Z-Gly-Pro-|-Leu-Gly-Pro in a small molecule substrate of microbial collagenase
Cofactors recorded on its proteins: Zn(2+) (2)

Swiss-Prot proteins (2 in 1 organisms):
- Protobothrops flavoviridis (Habu) (Trimeresurus flavoviridis): P20165, P14530

This is EC 3.4.24.53, trimerelysin II.
Other names: proteinase H2; Trimeresurus metalloendopeptidase II
Class: Hydrolases (EC 3.-.-.-) > Acting on peptide bonds (peptidases) (EC 3.4.-.-) > Metalloendopeptidases (EC 3.4.24.-)
Comments:
- Nonhemorrhagic endopeptidase from the venom of the habu snake (Trimeresurus flavoviridis).
- Belongs to peptidase family M12B.
